MNXR154475: 1-9-Hexadecenoyl-sn-glycerol-3-phosphate O-acyltransferase (C18:1(9Z)) (CoA Substrate)

Reaction: 1-9-hexadecenoyl-2-9-octadecenoyl-sn-glycerol-3-phosphate + CoA = (9Z)-octadecenoyl-CoA + 1-hexadec-9-enoyl-sn-glycerol 3-phosphate
Not balanced or not checked.
Compounds:
- 1-9-hexadecenoyl-2-9-octadecenoyl-sn-glycerol-3-phosphate (MNXM1093536; biggM:pa1619Z1819Z)
- CoA (MNXM727276; chebi:57287), C21H32N7O16P3S, charge -4, SMILES CC(C)(COP(=O)([O-])OP(=O)([O-])OC[C@H]1O[C@@H](N2C=NC3=C2N=CN=C3N)[C@H](O)[C@@H]1OP(=O)([O-])[O-])[C@@H](O)C(=O)NCCC(=O)NCCS
- (9Z)-octadecenoyl-CoA (MNXM1364155; chebi:57387), C39H64N7O17P3S, charge -4, SMILES CCCCCCCC/C=C\CCCCCCCC(=O)SCCNC(=O)CCNC(=O)[C@H](O)C(C)(C)COP(=O)([O-])OP(=O)([O-])OC[C@H]1O[C@@H](N2C=NC3=C2N=CN=C3N)[C@H](O)[C@@H]1OP(=O)([O-])[O-]
- 1-hexadec-9-enoyl-sn-glycerol 3-phosphate (MNXM91047; biggM:1hdec9eg3p)

The same reaction in each source database:
- BiGG AGPATCOA_HDE_OLE_c (1-9-Hexadecenoyl-sn-glycerol-3-phosphate O-acyltransferase (C18:1(9Z)) (CoA Substrate)): Coenzyme A + 1-9-hexadecenoyl-2-9-octadecenoyl-sn-glycerol-3-phosphate = 1-hexadec-9-enoyl-sn-glycerol 3-phosphate + Octadecenoyl-CoA (n-C18:1CoA)
